Organism: Homo sapiens

Receptors in cell-cell communication lists:
TRPC6 (Short transient receptor potential channel 6): listed by MetaLinksDB; metabolite activation; score 925

Ligand: Glycerol 1,2-dioctadecanoate